DTX2
Type: protein
Organism: Homo sapiens
Identifier: Q86UW9
Protein name: Probable E3 ubiquitin-protein ligase DTX2

Curated causal relations that act on it:
- Ub:E2 (complex: E2 conjugating enzyme, Ubiquitin) up-regulates the activity of DTX2 by ubiquitination.
  Evidence (PMID 34199813; Homo sapiens): The ubiquitination process is mediated sequentially by three classes of enzymes consisting of a Ub-activating enzyme E1, a Ub-conjugating enzyme E2, and a Ub ligase E3. Ub is first activated by E1 in an adenosine 5′-triphosphate (ATP)-dependent manner t